Ligand: pasireotide
Type: peptide, approved drug

Targets:
1. SST1 receptor [SSTR1] (agonist, full agonist; pIC50 8.0; human; PMID 15477717)
2. SST2 receptor [Sstr2] (agonist; pEC50 7.8-9.1; rat; PMID 19910453, 21493671)
3. SST2 receptor [SSTR2] (agonist, full agonist; pIC50 9.0; human; PMID 15477717)
4. SST2 receptor [Sstr2] (agonist, partial agonist; pEC50 7.6; rat; PMID 21493671)
5. SST2 receptor [Sstr2] (antagonist; pEC50 5.0; rat; PMID 19910453)
6. SST3 receptor [SSTR3] (agonist, full agonist; pIC50 8.8; human; PMID 15477717)
7. SST5 receptor [SSTR5] (agonist, full agonist; pIC50 9.8; human; PMID 15477717)